Category: Dolichyl-phosphate mannosyltransferase subunits
Organism: Homo sapiens
Source: HGNC, mainclass

Members (3):
- DPM1, DPM2, DPM3